A biochemical reaction

[Equation]
ATP + Anthranilate + CoA <=> AMP + Diphosphate + Anthraniloyl-CoA

[Compounds]
* ATP (C00002, C10H16N5O13P3)
* CoA (C00010, C21H36N7O16P3S)
* Diphosphate (C00013, H4P2O7)
* AMP (C00020, C10H14N5O7P)
* Anthranilate (C00108, C7H7NO2)
* Anthraniloyl-CoA (C02247, C28H41N8O17P3S)

[Substrate-product pairs]
* CoA / Anthraniloyl-CoA (RC00004)
* Anthranilate / Anthraniloyl-CoA (RC00174)

[Pathways]
* Phenazine biosynthesis (map00405)
* Aminobenzoate degradation (map00627)
* Biosynthesis of various antibiotics (map00998)
* Metabolic pathways (map01100)
* Biosynthesis of secondary metabolites (map01110)
* Microbial metabolism in diverse environments (map01120)

[Modules]
* Aurachin biosynthesis, anthranilate => aurachin A (M00848)

Name of this reaction: anthranilate:CoA ligase (AMP-forming)
KEGG reaction R00982

[Enzymes]
* anthranilate---CoA ligase (EC 6.2.1.32)

[Orthologs]
* 2-aminobenzoate-CoA ligase (abmG, K08295)
* anthranilate-CoA ligase (auaEII, K09460)
* anthranilate-CoA ligase (pqsA, K18000)

[Cross-references]
* RHEA: 10831
